Reaction class: C1x-C8y:*-C6a:C8y+N1x-C8y+N4x; C5x-C8y:O5x+*-*+C6a:C8y+N1x-C8y+N4x; C8y-C8x:C8y-*:C8y+N4x-C8y+N4x; C8y-C8x:C8y-*:C8y+N4x-C8y+N4x
KEGG reaction class RC03361 (atom-type changes at the reaction centre, the different atoms and the matched atoms)

## Substrate-product pairs
  Chromopyrrolate / K-252c

## Reactions
  Chromopyrrolate + 2 Oxygen + 2 NADH + 3 H+ <=> K-252c + 2 CO2 + 3 H2O + 2 NAD+ (R11121)

## Pathways
  Staurosporine biosynthesis (rn00404)
  Metabolic pathways (rn01100)
  Biosynthesis of secondary metabolites (rn01110)

## Orthologs
  flavin-dependent monooxygenase StaC [EC:1.13.12.-] (K20077)
  cytochrome P450 StaP [EC:1.13.12.-] (K20078)
